YNCD0017W (SGD:S000006613)
Organism: Saccharomyces cerevisiae S288C
Type: Gene Ontology causal activity model

Annotated activities:
- YNCD0017W acts in translational elongation [curator inference: PMID 9023104]
- YNCD0017W has triplet codon-amino acid adaptor activity [match to sequence model: PMID 9023104]
Other statements:
- YNCD0017W (located in cytosol) [curator inference: PMID 9023104]